Chloroquine (part 2 of 3)
Mus musculus, Comparative Toxicogenomics Database, MeSH D002738

- Chloroquine affects the reaction [Cadmium Chloride results in increased expression of MAP1LC3A protein] (PMID 35843418)
- Chloroquine affects the reaction [Cadmium Chloride results in increased expression of MAP1LC3B protein] (PMID 35843418)
- Chloroquine inhibits the reaction [VCP protein mutant form results in decreased expression of MAP1LC3B protein] (PMID 25884947)
- Chloroquine promotes the reaction [[Cadmium Chloride results in increased abundance of Cadmium] which results in increased lipidation of MAP1LC3B protein] (PMID 31862506)
- Chloroquine promotes the reaction [dibromoacetonitrile results in increased expression of and results in increased localization of MAP1LC3B protein] (PMID 38065397)
- [Chloroquine results in increased abundance of Cadmium] which results in increased expression of MAP1LC3B protein (PMID 32935165)
- Chloroquine results in increased lipidation of and results in increased localization of MAP1LC3B protein (PMID 38040083)
- [Ethanol co-treated with Chloroquine] results in increased lipidation of MAP1LC3B protein (PMID 24492484)
- MJN110 affects the reaction [Chloroquine results in increased lipidation of MAP1LC3B protein] (PMID 30301768)
- Chloroquine inhibits the reaction [lipopolysaccharide, E coli O55-B5 results in increased phosphorylation of MAPK1 protein] (PMID 28134560)
- Chloroquine inhibits the reaction [lipopolysaccharide, Escherichia coli O111 B4 results in increased phosphorylation of MAPK1 protein] (PMID 22341560)
- USP25 protein affects the reaction [Chloroquine inhibits the reaction [lipopolysaccharide, E coli O55-B5 results in increased phosphorylation of MAPK1 protein]] (PMID 28134560)
- Chloroquine inhibits the reaction [lipopolysaccharide, E coli O55-B5 results in increased phosphorylation of MAPK3 protein] (PMID 28134560)
- Chloroquine inhibits the reaction [lipopolysaccharide, Escherichia coli O111 B4 results in increased phosphorylation of MAPK3 protein] (PMID 22341560)
- USP25 protein affects the reaction [Chloroquine inhibits the reaction [lipopolysaccharide, E coli O55-B5 results in increased phosphorylation of MAPK3 protein]] (PMID 28134560)
- Chloroquine inhibits the reaction [lipopolysaccharide, E coli O55-B5 results in increased phosphorylation of MAPK8 protein] (PMID 28134560)
- Chloroquine inhibits the reaction [lipopolysaccharide, Escherichia coli O111 B4 results in increased phosphorylation of MAPK8 protein] (PMID 22341560)
- USP25 protein affects the reaction [Chloroquine inhibits the reaction [lipopolysaccharide, E coli O55-B5 results in increased phosphorylation of MAPK8 protein]] (PMID 28134560)
- [Lipopolysaccharides co-treated with Chloroquine] results in decreased expression of MIR669N mRNA (PMID 26807181)
- [Chloroquine co-treated with Bortezomib] results in increased expression of MKI67 protein (PMID 30482226)
- Chloroquine inhibits the reaction [CPG-oligonucleotide results in increased expression of MMP13 mRNA] (PMID 23331101)
- Chloroquine inhibits the reaction [CPG-oligonucleotide results in increased secretion of MMP13 protein] (PMID 23331101)
- Chloroquine inhibits the reaction [lipopolysaccharide, Escherichia coli O111 B4 results in increased expression of MYD88 mRNA] (PMID 22341560)
- Chloroquine inhibits the reaction [lipopolysaccharide, Escherichia coli O111 B4 results in increased activity of NFKB1 protein] (PMID 22341560)
- Chloroquine inhibits the reaction [lipopolysaccharide, E coli O55-B5 results in increased phosphorylation of NFKBIA protein] (PMID 28134560)
- USP25 protein affects the reaction [Chloroquine inhibits the reaction [lipopolysaccharide, E coli O55-B5 results in increased phosphorylation of NFKBIA protein]] (PMID 28134560)
- Chloroquine promotes the reaction [Sunitinib results in increased expression of NOS2 protein] (PMID 24751611)
- Chloroquine inhibits the reaction [VCP protein mutant form results in increased expression of OPTN protein] (PMID 25884947)
- Chloroquine inhibits the reaction [Cadmium results in increased cleavage of PARP1 protein] (PMID 29111403)
- Chloroquine inhibits the reaction [Imiquimod results in increased expression of PCNA protein] (PMID 36002070)
- Chloroquine inhibits the reaction [Acetaminophen results in increased expression of PINK1 protein] (PMID 33271250)
- Chloroquine inhibits the reaction [coenzyme Q10 promotes the reaction [Acetaminophen results in increased expression of PINK1 protein]] (PMID 33271250)
- Chloroquine inhibits the reaction [CpG ODN 1826 results in increased expression of PLIN3 mRNA] (PMID 20628022)
- Chloroquine inhibits the reaction [CpG ODN 1826 results in increased expression of PLIN3 protein] (PMID 20628022)
- Chloroquine inhibits the reaction [Acetaminophen results in increased expression of PRKN protein] (PMID 33271250)
- Chloroquine inhibits the reaction [coenzyme Q10 promotes the reaction [Acetaminophen results in increased expression of PRKN protein]] (PMID 33271250)
- Chloroquine inhibits the reaction [Benzo(a)pyrene results in decreased expression of PRL mRNA] (PMID 39454710)
- Chloroquine inhibits the reaction [Benzo(a)pyrene results in decreased expression of PRL8A2 mRNA] (PMID 39454710)
- Chloroquine inhibits the reaction [lipopolysaccharide, E coli O55-B5 results in increased activity of and affects the localization of RELA protein] (PMID 28134560)
- Chloroquine inhibits the reaction [lipopolysaccharide, E coli O55-B5 results in increased activity of RELA protein] (PMID 28134560)
- USP25 protein affects the reaction [Chloroquine inhibits the reaction [lipopolysaccharide, E coli O55-B5 results in increased activity of and affects the localization of RELA protein]] (PMID 28134560)
- [Chloroquine co-treated with Lovastatin] inhibits the reaction [SCARB1 protein results in increased abundance of Progesterone] (PMID 20404351)
- [Lipopolysaccharides co-treated with Chloroquine] results in increased expression of SENP6 protein (PMID 26807181)
- Chloroquine inhibits the reaction [Cisplatin results in decreased expression of SLC7A11 protein] (PMID 34302894)
- Quercetin inhibits the reaction [Chloroquine results in decreased expression of SOD1 mRNA] (PMID 23607047)
- [bisphenol A co-treated with Chloroquine] results in increased expression of SQSTM1 protein (PMID 34186417)
- Chloroquine affects the reaction [SQSTM1 protein affects the susceptibility to methylmercuric chloride] (PMID 37258240)
- Chloroquine inhibits the reaction [(1E,4E)-1,5-bis(2-methoxyphenyl)penta-1,4-dien-3-one inhibits the reaction [Galactose results in increased expression of SQSTM1 protein]] (PMID 36792013)
- Chloroquine inhibits the reaction [Acetaminophen results in decreased expression of SQSTM1 protein] (PMID 33271250)
- Chloroquine inhibits the reaction [Arsenic Trioxide results in decreased expression of SQSTM1 protein] (PMID 33462182)
- Chloroquine inhibits the reaction [Cadmium Chloride results in decreased expression of SQSTM1 mRNA] (PMID 35843418)
- Chloroquine inhibits the reaction [Cadmium Chloride results in decreased expression of SQSTM1 protein] (PMID 35843418)
- Chloroquine inhibits the reaction [coenzyme Q10 promotes the reaction [Acetaminophen results in decreased expression of SQSTM1 protein]] (PMID 33271250)
- Chloroquine inhibits the reaction [Sunitinib results in decreased expression of SQSTM1 protein] (PMID 24751611)
- Chloroquine promotes the reaction [Benzo(a)pyrene results in decreased expression of SQSTM1 protein] (PMID 39454710)
- Chloroquine promotes the reaction [triethylene glycol dimethacrylate results in increased expression of SQSTM1 protein] (PMID 33684387)
- [Chloroquine results in increased abundance of Cadmium] which results in increased expression of SQSTM1 protein (PMID 32935165)
- Chloroquine inhibits the reaction [lipopolysaccharide, Escherichia coli O111 B4 results in increased expression of TICAM2 mRNA] (PMID 22341560)
- Chloroquine inhibits the reaction [lipopolysaccharide, Escherichia coli O111 B4 results in increased secretion of TIMP1 protein] (PMID 22341560)
- Chloroquine inhibits the reaction [lipopolysaccharide, Escherichia coli O111 B4 results in increased secretion of TIMP2 protein] (PMID 22341560)
- Chloroquine promotes the reaction [lipopolysaccharide, Escherichia coli O111 B4 affects the localization of TLR4 protein] (PMID 22341560)
- Chloroquine inhibits the reaction [CPG-oligonucleotide results in increased secretion of TNF protein] (PMID 9799232)
- Chloroquine inhibits the reaction [lipopolysaccharide, E coli O55-B5 results in increased expression of TNF mRNA] (PMID 28134560)
- Chloroquine inhibits the reaction [lipopolysaccharide, E coli O55-B5 results in increased secretion of TNF protein] (PMID 28134560)
- Chloroquine inhibits the reaction [lipopolysaccharide, Escherichia coli O111 B4 results in increased secretion of TNF protein] (PMID 22341560)
- Chloroquine inhibits the reaction [Lipopolysaccharides results in increased expression of TNF mRNA] (PMID 8244452)
- Chloroquine inhibits the reaction [Resveratrol inhibits the reaction [[Choline deficiency co-treated with Methionine deficiency] results in increased expression of TNF protein]] (PMID 26498332)
- Chloroquine promotes the reaction [[Choline deficiency co-treated with Methionine deficiency] results in increased expression of TNF mRNA] (PMID 26498332)
- Chloroquine promotes the reaction [[Choline deficiency co-treated with Methionine deficiency] results in increased expression of TNF protein] (PMID 26498332)
- USP25 protein affects the reaction [Chloroquine inhibits the reaction [lipopolysaccharide, E coli O55-B5 results in increased expression of TNF mRNA]] (PMID 28134560)
- USP25 protein affects the reaction [Chloroquine inhibits the reaction [lipopolysaccharide, E coli O55-B5 results in increased secretion of TNF protein]] (PMID 28134560)
- Chloroquine inhibits the reaction [Cadmium Chloride results in increased expression of TNFRSF11A mRNA] (PMID 35843418)
- Chloroquine inhibits the reaction [Cadmium Chloride results in increased expression of TNFRSF11A protein] (PMID 35843418)
- Chloroquine inhibits the reaction [lipopolysaccharide, Escherichia coli O111 B4 results in increased secretion of TNFRSF1A protein] (PMID 22341560)
- Chloroquine inhibits the reaction [lipopolysaccharide, Escherichia coli O111 B4 results in increased secretion of TNFRSF1B protein] (PMID 22341560)
- Chloroquine promotes the reaction [Triiodothyronine results in increased expression of TOMM20 protein] (PMID 30209975)
- 1,3-dihydroxy-4,4,5,5-tetramethyl-2-(4-carboxyphenyl)tetrahydroimidazole inhibits the reaction [[Chloroquine co-treated with Bortezomib] results in increased expression of TRIB3 protein] (PMID 30482226)
- 1-(4-(4-propionylpiperazin-1-yl)-3-(trifluoromethyl)phenyl)-9-(quinolin-3-yl)benzo(h)(1,6)naphthyridin-2(1H)-one inhibits the reaction [[Bortezomib co-treated with Chloroquine] results in increased expression of TRIB3 protein] (PMID 30482226)
- 1-(4-(4-propionylpiperazin-1-yl)-3-(trifluoromethyl)phenyl)-9-(quinolin-3-yl)benzo(h)(1,6)naphthyridin-2(1H)-one inhibits the reaction [Chloroquine results in increased expression of TRIB3 protein] (PMID 30482226)
- Betulinic Acid inhibits the reaction [[Chloroquine co-treated with Bortezomib] results in increased expression of TRIB3 protein] (PMID 30482226)
- [Bortezomib co-treated with Chloroquine] results in increased expression of TRIB3 protein (PMID 30482226)
- Doxorubicin promotes the reaction [[Bortezomib co-treated with Chloroquine] results in increased expression of TRIB3 protein] (PMID 30482226)
- Doxorubicin promotes the reaction [Chloroquine results in increased expression of TRIB3 protein] (PMID 30482226)
- Nitroprusside promotes the reaction [[Chloroquine co-treated with Bortezomib] results in increased expression of TRIB3 protein] (PMID 30482226)
- Nitroprusside promotes the reaction [Chloroquine results in increased expression of TRIB3 protein] (PMID 30482226)
- Chloroquine promotes the reaction [lipopolysaccharide, E coli O55-B5 results in increased expression of USP2 mRNA] (PMID 28134560)
- lipopolysaccharide, E coli O55-B5 promotes the reaction [Chloroquine results in increased expression of USP2 mRNA] (PMID 28134560)
- [Chloroquine co-treated with lipopolysaccharide, E coli O55-B5] results in increased expression of USP25 mRNA (PMID 28134560)
- Chloroquine inhibits the reaction [lipopolysaccharide, E coli O55-B5 results in decreased expression of USP25 mRNA] (PMID 28134560)
- [lipopolysaccharide, E coli O55-B5 co-treated with Chloroquine] results in increased expression of USP25 protein (PMID 28134560)
- lipopolysaccharide, E coli O55-B5 inhibits the reaction [Chloroquine results in increased expression of USP25 mRNA] (PMID 28134560)
- USP25 protein affects the reaction [[Chloroquine co-treated with lipopolysaccharide, E coli O55-B5] results in increased expression of USP25 mRNA] (PMID 28134560, 28134560)
- Chloroquine inhibits the reaction [lipopolysaccharide, E coli O55-B5 results in decreased expression of USP28 mRNA] (PMID 28134560)
- lipopolysaccharide, E coli O55-B5 inhibits the reaction [Chloroquine results in increased expression of USP28 mRNA] (PMID 28134560)
- Chloroquine inhibits the reaction [lipopolysaccharide, E coli O55-B5 results in decreased expression of USP7 mRNA] (PMID 28134560)
- lipopolysaccharide, E coli O55-B5 inhibits the reaction [Chloroquine results in increased expression of USP7 mRNA] (PMID 28134560)
- Chloroquine inhibits the reaction [lipopolysaccharide, Escherichia coli O111 B4 results in increased secretion of XCL1 protein] (PMID 22341560)

Effects on cell and tissue processes:
- Chloroquine promotes the reaction [Sunitinib results in decreased angiogenesis], in Skin, Peritoneum (PMID 24751611)
- Chloroquine results in increased apoptotic chromosome condensation, in Skin, Cell Line, Tumor (PMID 31310755)
- Chloroquine inhibits the reaction [Cadmium results in increased apoptotic DNA fragmentation], in RAW 264.7 Cells (PMID 29111403)
- Chloroquine results in increased apoptotic DNA fragmentation, in Skin, Cell Line, Tumor (PMID 31310755)
- Chloroquine inhibits the reaction [trichostatin A inhibits the reaction [Cisplatin results in increased apoptotic nuclear changes]], in Kidney Tubules, Proximal, Epithelial Cells (PMID 29476062)
- Chloroquine affects the reaction [triethylene glycol dimethacrylate affects apoptotic process], in Odontoblasts, Cell Line (PMID 33684387)
- Chloroquine inhibits the reaction [Cadmium results in increased apoptotic process], in RAW 264.7 Cells (PMID 29111403)
- Chloroquine inhibits the reaction [MIRLET7G mRNA results in increased apoptotic process], in Granulosa Cells (PMID 27417237)
- Chloroquine results in decreased apoptotic process, in Spleen, Cells (PMID 18633340)
- Chloroquine results in increased apoptotic process, in Myeloid Cells, Cell Line (PMID 8891335)
- Chloroquine promotes the reaction [triethylene glycol dimethacrylate results in decreased ATP hydrolysis activity], in Odontoblasts, Cell Line, Mitochondria (PMID 33684387)
- Chloroquine affects the reaction [[triethylene glycol dimethacrylate affects ATP metabolic process] which affects the abundance of Adenosine Triphosphate], in Odontoblasts, Cell Line (PMID 33684387)
- [Chloroquine results in increased autophagosome assembly] which results in increased autolysosome, in Skin, Cell Line, Tumor (PMID 31310755)
- Chloroquine promotes the reaction [Acetaminophen results in increased autophagosome], in Liver, Mitochondria (PMID 25752611)
- Chloroquine promotes the reaction [PRKN gene mutant form results in increased autophagosome], in Liver, Mitochondria (PMID 25752611)
- [Chloroquine results in increased autophagosome assembly] which results in increased autophagosome, in Skin, Cell Line, Tumor (PMID 31310755)
- Chloroquine promotes the reaction [Ethanol results in increased autophagosome assembly], in Myoblasts, Cell Line (PMID 24492484)
- Chloroquine results in increased autophagosome assembly, in Myoblasts, Cell Line (PMID 24492484)
- Chloroquine results in increased autophagosome assembly, in Skin, Cell Line, Tumor (PMID 31310755)
- Ethanol promotes the reaction [Chloroquine results in increased autophagosome assembly], in Myoblasts, Cell Line (PMID 24492484)
- Chloroquine results in decreased autophagosome membrane disassembly, in Embryo, Mammalian, Fibroblasts, Cells, Cultured (PMID 27667695)
- [Chloroquine results in decreased autophagosome membrane disassembly] promotes the reaction [methylmercuric chloride results in increased expression of MAP1LC3B protein modified form], in Embryo, Mammalian, Fibroblasts, Cells, Cultured (PMID 27667695)
- [Chloroquine results in decreased autophagosome membrane disassembly] promotes the reaction [methylmercuric chloride results in increased expression of SQSTM1 protein], in Embryo, Mammalian, Fibroblasts, Cells, Cultured (PMID 27667695)
- [Chloroquine results in decreased autophagosome membrane disassembly] which results in increased expression of MAP1LC3B protein modified form, in Embryo, Mammalian, Fibroblasts, Cells, Cultured (PMID 27667695)
- [Chloroquine results in decreased autophagosome membrane disassembly] which results in increased expression of SQSTM1 protein, in Embryo, Mammalian, Fibroblasts, Cells, Cultured (PMID 27667695)
- Chloroquine results in increased autophagosome organization, in Hepatocytes, Cell Line (PMID 30208301)
- Chloroquine inhibits the reaction [Cisplatin results in increased autophagy], in Liver (PMID 30550853)
- Chloroquine inhibits the reaction [Methylmercury Compounds promotes the reaction [[1-Methyl-3-isobutylxanthine co-treated with Dexamethasone co-treated with INS protein] affects autophagy]], in 3T3-L1 Cells (PMID 36708982)
- Chloroquine results in decreased autophagy, in Fibroblasts (PMID 29940786)
- Chloroquine results in decreased cell-abiotic substrate adhesion, in Skin, Cell Line, Tumor (PMID 31310755)
- Chloroquine results in decreased cell cycle, in Breast, Epithelial Cells, Cells, Cultured (PMID 18089834)
- TRP53 mutant form inhibits the reaction [Chloroquine results in decreased cell cycle], in Breast, Epithelial Cells, Cells, Cultured (PMID 18089834)
- 3-methyladenine inhibits the reaction [Chloroquine results in increased cell death], in Telencephalon, Neurons, Cells, Cultured (PMID 11589424)
- Chloroquine promotes the reaction [benzyloxycarbonyl-valyl-alanyl-aspartic acid results in increased cell death], in Fibroblasts, Cell Line, Tumor (PMID 18253089)
- Chloroquine results in increased cell death, in Telencephalon, Neurons, Cells, Cultured (PMID 11589424)
- Chloroquine results in increased cell death, in Retinal Pigment Epithelium, Cell Line, Transformed (PMID 26847702)
- Rotenone promotes the reaction [Chloroquine results in increased cell death], in Retinal Pigment Epithelium, Cell Line, Transformed (PMID 26847702)
- CALR protein affects the reaction [Doxorubicin promotes the reaction [[Chloroquine co-treated with Bortezomib] results in decreased cell growth]], in Mammary Glands, Animal, Cell Line, Tumor (PMID 30482226)
- CEBPB protein alternative form promotes the reaction [[Chloroquine co-treated with Bortezomib] results in decreased cell growth], in Mammary Glands, Animal, Cell Line, Tumor (PMID 30482226)
- [Chloroquine co-treated with Bortezomib] results in decreased cell growth, in Mammary Glands, Animal, Cell Line, Tumor (PMID 30482226)
- Doxorubicin promotes the reaction [CEBPB protein alternative form promotes the reaction [[Chloroquine co-treated with Bortezomib] results in decreased cell growth]], in Mammary Glands, Animal, Cell Line, Tumor (PMID 30482226)
- Doxorubicin promotes the reaction [[Chloroquine co-treated with Bortezomib] results in decreased cell growth], in Mammary Glands, Animal, Cell Line, Tumor (PMID 30482226)
- [alternariol co-treated with Chloroquine] results in decreased cell population proliferation, in Macrophages, Cell Line (PMID 25456271)
- CEBPB protein alternative form promotes the reaction [[Chloroquine co-treated with Bortezomib] results in decreased cell population proliferation], in Mammary Glands, Animal, Cell Line, Tumor (PMID 30482226)
- [Chloroquine co-treated with Bortezomib] results in decreased cell population proliferation, in Mammary Glands, Animal, Cell Line, Tumor (PMID 30482226)
- Chloroquine inhibits the reaction [Cadmium Chloride results in increased cell population proliferation], in Macrophages, Cell Line, Tumor (PMID 35843418)
- Chloroquine inhibits the reaction [Cadmium results in decreased cell population proliferation], in RAW 264.7 Cells (PMID 29111403)
- Doxorubicin promotes the reaction [CEBPB protein alternative form promotes the reaction [[Chloroquine co-treated with Bortezomib] results in decreased cell population proliferation]], in Mammary Glands, Animal, Cell Line, Tumor (PMID 30482226)
- 2-(2-amino-3-methoxyphenyl)-4H-1-benzopyran-4-one promotes the reaction [Chloroquine results in decreased cellular metabolic process], in Skin, Cell Line, Tumor (PMID 31310755)
- Ammonium Chloride affects the reaction [Chloroquine results in decreased cellular metabolic process], in Skin, Cell Line, Tumor (PMID 31310755)
- bafilomycin A1 affects the reaction [Chloroquine results in decreased cellular metabolic process], in Skin, Cell Line, Tumor (PMID 31310755)
- [Bortezomib co-treated with Chloroquine] promotes the reaction [Doxorubicin results in decreased cellular metabolic process], in Mammary Glands, Animal, Cell Line, Tumor (PMID 30482226)
- Chloroquine affects the reaction [Ammonium Chloride results in decreased cellular metabolic process], in Skin, Cell Line, Tumor (PMID 31310755)
- Chloroquine affects the reaction [bafilomycin A1 results in decreased cellular metabolic process], in Skin, Cell Line, Tumor (PMID 31310755)
- [Chloroquine co-treated with Bortezomib] results in decreased cellular metabolic process, in Mammary Glands, Animal, Cell Line, Tumor (PMID 30482226)
- Chloroquine inhibits the reaction [(1E,4E)-1,5-bis(2-methoxyphenyl)penta-1,4-dien-3-one inhibits the reaction [Galactose results in decreased cellular metabolic process]], in Organ of Corti, Cell Line, Transformed (PMID 36792013)
